Candidate Homo sapiens genes, from OCR of the figure and alias matching: CXCL8, NFKB1, NFKB2, REL, RELA, RELB, NFKBIA

Caption: CAFs promoted the survival of irradiated NPC cells via the NF-κB pathway. Irradiation kills cancer cells via DNA damage. CAFs within TME promoted irradiated cancer cell survival by secretion of IL-8 to activate NF-κB signaling pathway, thus to enhance broken DNA repair and induced formation of radioresistance. Tranilast sensitized cancer cells to irradiation through the suppression of CAFs functionally, thus promoted irradiation-induced cell death
Paper: Cancer-associated fibroblasts promote the survival of irradiated nasopharyngeal carcinoma cells via the NF-κB pathway. Weiqiang Huang, et al. J Exp Clin Cancer Res. 2021;40:87. PMC7923322, F6
Pathway figure: CAFs promoted the survival of irradiated NPC cells via the NFKB pathway
